# TNFRSF25
Organism: Homo sapiens
Identifier: Q93038
Protein name: Tumor necrosis factor receptor superfamily member 25

Regulation collected from pathway and interaction resources:
TNFSF15 (Tumor necrosis factor ligand superfamily member 15) activates TNFRSF25 [CellChatDB, CellPhoneDB, CellTalkDB, DIP, Fantom5, Guide2Pharma, HPMR, HPRD, ICELLNET, InnateDB, KEGG, Ramilowski2015, SIGNOR, STRING, UniProt, Wang, connectomeDB2020, iTALK, scConnect; PMID 11911831, 21300286, 11239407, 20403353, 14585074]
CD5 (T-cell surface glycoprotein CD5) acts on TNFRSF25 [Cellinker; PMID 32589946]
MAPK1 (Mitogen-activated protein kinase 1) acts on TNFRSF25 [HPRD, PhosphoPoint; PMID 11606045]
PRNP (Major prion protein) acts on TNFRSF25 [Cellinker; PMID 32589946]
PRNP (Alternative prion protein) acts on TNFRSF25 [Cellinker; PMID 32589946]
TNFSF12 (Tumor necrosis factor ligand superfamily member 12) acts on TNFRSF25 [CellPhoneDB, CellTalkDB, Cui2007, DLRP, Fantom5, HPRD, NetPath, Ramilowski2015, UniProt, Wang, iTALK; PMID 11094155]
NR1I2 (Nuclear receptor subfamily 1 group I member 2) induces transcription of TNFRSF25 [ExTRI, NTNU.Curated; PMID 12504080]

Intercellular roles and location: adhesion, cell adhesion, cell surface, extracellular, intracellular, ligand, plasma membrane, plasma membrane transmembrane, receptor, secreted, transmembrane, transmembrane predicted
NetPath pathways: TNF-related weak inducer of apoptosis (TWEAK)